A KEGG ortholog group

## Functional classification
KEGG Orthology (KO) > Not Included in Pathway or Brite > Unclassified: metabolism > Enzymes with EC numbers

The ortholog described above: GDP-mannose mannosyl hydrolase
KEGG ortholog K03207
Symbol: gmm, nudD, wcaH
EC: 3.6.1.-

## Genes in model organisms
Escherichia coli K-12 MG1655: gmm

## Cross-references
COG: COG0494
GO: 0008727

## References
Frick DN et al. A novel GDP-mannose mannosyl hydrolase shares homology with the MutT family of enzymes. J Biol Chem 270:24086-91 (1995) PMID:7592609
Legler PM et al. GDP-mannose mannosyl hydrolase catalyzes nucleophilic substitution at carbon, unlike all other Nudix hydrolases. Biochemistry 39:8603-8 (2000) PMID:10913267
